# hsa-miR-449c*
Organism: Homo sapiens
Identifier: MIMAT0013771

Regulation collected from pathway and interaction resources:
E2F1 (Transcription factor E2F1) induces transcription of hsa-miR-449c* [TransmiR; PMID 21857159]
NFKB1 (Nuclear factor NF-kappa-B p105 subunit) induces transcription of hsa-miR-449c* [TransmiR; PMID 24418602]